Pathway figure: Definitive large scale network of DEGs, identification of hub genes and associated groups in PaeAG1 after treatment with ciprofloxacin
Paper: Transcriptomic determinants of the response of ST-111 Pseudomonas aeruginosa AG1 to ciprofloxacin identified by a top-down systems biology approach. José Arturo Molina-Mora, et al. Sci Rep. 2020;10:13717. PMC7427096, F6

Caption: Definitive large scale network of DEGs, identification of hub genes and associated groups in PaeAG1 after treatment with ciprofloxacin. Network showing all 518 DEGs genes and their interactions (449 genes have at least one connection). Known interactions according to STRINGdb (database-based method) are shown as solid lines and data-driven interactions according to data-driven co-expression analysis as dashed lines. Enriched nodes associated to KEGG annotation are colored according to each pathway (more details in Table ). Phages genes, virulence factors and antibiotic resistance genes are represented as triangles, arrowheads and rhomboids, respectively. Other genes are represented as ellipses.
